# nuclear cohesin complex
Organism: Saccharomyces cerevisiae S288C
Source: CYC2008 curated catalogue

Subunits:
1. IRR1
2. MCD1
3. REC8
4. SMC1
5. SMC3

Method: Affinity Capture-Western
References: PMID 9990856